A compound

Properties:
  Formula: C10H10O2
  Exact mass: 162.0681
  Mol weight: 162.18

The compound described above: trans-2-Phenylcyclopropanecarboxylic acid
KEGG compound C15419

Cross-references:
  CAS: 939-90-2
  PubChem: 17396416
  ChEBI: 79920
  KNApSAcK: C00037926
  NIKKAJI: J237.138C
